EVI2A (ecotropic viral integration site 2A)
Signalling relations curated in SPIKE. Organism: Homo sapiens.

- Upstream: MYC inhibits (-) EVI2A by transcription regulation. MYC putative target genes [Zeller 2006, PMID 17093053]